MNXR147240: CDP-choline:1,2-diacyl-sn-glycerol cholinephosphotransferase

Reaction: CDP-choline (MNXM1103046) + 1,2-Diacyl-sn-glycerol (MNXM738571) = CMP (MNXM1103302) + Lecithin (MNXM1107699) + H(+) (MNXM1)
Mass and charge balanced.
Compounds:
- CDP-choline (MNXM1103046; chebi:58779), C14H25N4O11P2, charge -1, SMILES C[N+](C)(C)CCOP(=O)([O-])OP(=O)([O-])OC[C@H]1O[C@@H](N2C=CC(N)=NC2=O)[C@H](O)[C@@H]1O
- 1,2-Diacyl-sn-glycerol (MNXM738571; seedM:cpd11423), C5H6O5*2, charge 0, SMILES [*]C(=O)OCC(CO)OC([*])=O
- CMP (MNXM1103302; chebi:60377), C9H12N3O8P, charge -2, SMILES NC1=NC(=O)N([C@@H]2O[C@H](COP(=O)([O-])[O-])[C@@H](O)[C@H]2O)C=C1
- Lecithin (MNXM1107699; seedM:cpd11624), C10H18NO8P*2, charge 0, SMILES [*]C(=O)OCC(COP(=O)([O-])OCC[N+](C)(C)C)OC([*])=O
- H(+) (MNXM1; mnx:PROTON), H, charge 1, SMILES [H+]
EC numbers: 2.7.8.2 (diacylglycerol cholinephosphotransferase)

The same reaction in each source database:
- ModelSEED rxn05971 (CDP-choline:1,2-diacyl-sn-glycerol cholinephosphotransferase; CDPcholine:1,2-diacylglycerol cholinephosphotransferase; R01321): CDPcholine + 1,2-Diacyl-sn-glycerol = CMP + H+ + Lecithin
